The Engineered Holin-based Nanopore (EHN) Family (TC 1.D.191)
============================================================

Transporter Classification Database family. Class 1: Channels/Pores; subclass 1.D: Non-Ribosomally Synthesized Channels.

The Engineered Holin-based Nanopore (EHN) Family Nanopores have been engineered by recombining the transmembrane module of the S2168 holin with different ring-shaped oligomeric protein structures that feature defined hexa-, hepta-, and octameric geometries. Library screening highlighted substantial plasticity in the ability of the S2168 transmembrane module to oligomerize in alternative geometries, while the functional properties of the resultant nanopores could be fine-tuned through the identity of the connecting linkers (Weber et al. 2022).